Organism: Homo sapiens
Location: Membrane; Multi-pass membrane protein (Potential)
General function: Involved in chloride channel activity
Specific function: May act as a calcium-activated chloride channel
Domains: DUF590 (PF04547)

Associated metabolites
Calcium; Chloride ion

References
PMID 14702039, PMID 15489334, PMID 16554811, PMID 12693554, PMID 18724360

Protein: Anoctamin-9 (gene ANO9, UniProt A1A5B4, HMDBP07447, locus 11p15.5); also called Transmembrane protein 16J, Tumor protein p53-inducible protein 5, p53-induced gene 5 protein